covert2002 (SBML model, repository kthuillier/regulated-metabolic-models)

Compartments: cell; ext

Species
- glpD [cell]: initial 0; levels 0-1
- Fnr [cell]: initial 0; levels 0-1
- DCTAR [ext]: initial 1; levels 0-2. STATE 0:]-inf,0[ STATE 1:[0,0] STATE 2:]0,+inf[
- cyoABCD [cell]: initial 0; levels 0-1
- sdhABCD [cell]: initial 0; levels 0-1
- dctA [cell]: initial 0; levels 0-1
- ptsGHI [cell]: initial 0; levels 0-1
- TALAR [ext]: initial 1; levels 0-2. STATE 0:]-inf,0[ STATE 1:[0,0] STATE 2:]0,+inf[
- ppsA [cell]: initial 0; levels 0-1
- DLD2 [ext]: initial 1; levels 0-2. STATE 0:]-inf,0[ STATE 1:[0,0] STATE 2:]0,+inf[
- SFCA [ext]: initial 1; levels 0-2. STATE 0:]-inf,0[ STATE 1:[0,0] STATE 2:]0,+inf[
- FORxt_b [ext]: initial 0; levels 0-1. STATE 0:[0,0] STATE 1:]0,+inf[
- DCUAR [ext]: initial 1; levels 0-2. STATE 0:]-inf,0[ STATE 1:[0,0] STATE 2:]0,+inf[
- acs [cell]: initial 0; levels 0-1
- Mlc [cell]: initial 0; levels 0-1
- TALBR [ext]: initial 1; levels 0-2. STATE 0:]-inf,0[ STATE 1:[0,0] STATE 2:]0,+inf[
- FBP [ext]: initial 1; levels 0-2. STATE 0:]-inf,0[ STATE 1:[0,0] STATE 2:]0,+inf[
- DcuS [cell]: initial 0; levels 0-1
- aceB [cell]: initial 0; levels 0-1
- pflCD [cell]: initial 0; levels 0-1
- MAEB [ext]: initial 1; levels 0-2. STATE 0:]-inf,0[ STATE 1:[0,0] STATE 2:]0,+inf[
- lacZ [cell]: initial 0; levels 0-1
- GalS [cell]: initial 0; levels 0-1
- pgk [cell]: initial 0; levels 0-1
- ndh [cell]: initial 0; levels 0-1
- TKTA2R [ext]: initial 1; levels 0-2. STATE 0:]-inf,0[ STATE 1:[0,0] STATE 2:]0,+inf[
- acnB [cell]: initial 0; levels 0-1
- TKTB2R [ext]: initial 1; levels 0-2. STATE 0:]-inf,0[ STATE 1:[0,0] STATE 2:]0,+inf[
- focA [cell]: initial 0; levels 0-1
- GlpR [cell]: initial 0; levels 0-1
- SurplusF6P [cell]: initial 0; levels 0-1
- glpK [cell]: initial 0; levels 0-1
- aceEF [cell]: initial 0; levels 0-1
- glpF [cell]: initial 0; levels 0-1
- LACxt_b [ext]: initial 0; levels 0-1. STATE 0:[0,0] STATE 1:]0,+inf[
- adhE [cell]: initial 0; levels 0-1
- Cra [cell]: initial 0; levels 0-1
- ArcA [cell]: initial 0; levels 0-1
- DCUBR [ext]: initial 1; levels 0-2. STATE 0:]-inf,0[ STATE 1:[0,0] STATE 2:]0,+inf[
- rbsABCD [cell]: initial 0; levels 0-1
- PYKF [ext]: initial 1; levels 0-2. STATE 0:]-inf,0[ STATE 1:[0,0] STATE 2:]0,+inf[
- pykF [cell]: initial 0; levels 0-1
- frdABCD [cell]: initial 0; levels 0-1
- PdhR [cell]: initial 0; levels 0-1
- glpABC [cell]: initial 0; levels 0-1
- PYRxt_b [ext]: initial 0; levels 0-1. STATE 0:[0,0] STATE 1:]0,+inf[
- galM [cell]: initial 0; levels 0-1
- rbsK [cell]: initial 0; levels 0-1
- RIBxt_b [ext]: initial 0; levels 0-1. STATE 0:[0,0] STATE 1:]0,+inf[
- fumA [cell]: initial 0; levels 0-1
- sucAB [cell]: initial 0; levels 0-1
- PYKA [ext]: initial 1; levels 0-2. STATE 0:]-inf,0[ STATE 1:[0,0] STATE 2:]0,+inf[
- O2xt_b [ext]: initial 0; levels 0-1. STATE 0:[0,0] STATE 1:]0,+inf[
- Crp [cell]: initial 0; levels 0-1
- FadR [cell]: initial 0; levels 0-1
- lpdA [cell]: initial 0; levels 0-1
- mdh [cell]: initial 0; levels 0-1
- GLCxt_b [ext]: initial 0; levels 0-1. STATE 0:[0,0] STATE 1:]0,+inf[
- fdnGHI [cell]: initial 0; levels 0-1
- cydAB [cell]: initial 0; levels 0-1
- LACUP [ext]: initial 0; levels 0-1. STATE 0:[0,0] STATE 1:]0,+inf[
- fumB [cell]: initial 0; levels 0-1
- SurplusFDP [cell]: initial 0; levels 0-1
- pflAB [cell]: initial 0; levels 0-1
- SUCCxt_b [ext]: initial 0; levels 0-1. STATE 0:[0,0] STATE 1:]0,+inf[
- Lacl [cell]: initial 0; levels 0-1
- RbsR [cell]: initial 0; levels 0-1
- DLD1R [ext]: initial 1; levels 0-2. STATE 0:]-inf,0[ STATE 1:[0,0] STATE 2:]0,+inf[
- ETHxt_b [ext]: initial 0; levels 0-1. STATE 0:[0,0] STATE 1:]0,+inf[
- rpiB [cell]: initial 0; levels 0-1
- aceA [cell]: initial 0; levels 0-1
- RpiR [cell]: initial 0; levels 0-1
- GLCPTS [ext]: initial 1; levels 0-2. STATE 0:]-inf,0[ STATE 1:[0,0] STATE 2:]0,+inf[
- dcuC [cell]: initial 0; levels 0-1
- IclR [cell]: initial 0; levels 0-1
- GalR [cell]: initial 0; levels 0-1
- ACxt_b [ext]: initial 0; levels 0-1. STATE 0:[0,0] STATE 1:]0,+inf[
- galK [cell]: initial 0; levels 0-1
- GLxt_b [ext]: initial 0; levels 0-1. STATE 0:[0,0] STATE 1:]0,+inf[
- DcuR [cell]: initial 0; levels 0-1
- dcuB [cell]: initial 0; levels 0-1
- PGIR [ext]: initial 1; levels 0-2. STATE 0:]-inf,0[ STATE 1:[0,0] STATE 2:]0,+inf[
- galT [cell]: initial 0; levels 0-1
- acnA [cell]: initial 0; levels 0-1
- galE [cell]: initial 0; levels 0-1
- galP [cell]: initial 0; levels 0-1
- LCTSxt_b [ext]: initial 0; levels 0-1. STATE 0:[0,0] STATE 1:]0,+inf[
- SurplusPYR [cell]: initial 0; levels 0-1

Logical rules
- ArcA [cell]: level 1 if not (O2xt_b = 1); otherwise 0
   inputs: O2xt_b [ext] (activates)
- Cra [cell]: level 1 if not (SurplusFDP = 1 or SurplusF6P = 1); otherwise 0
   inputs: SurplusF6P [cell] (activates), SurplusFDP [cell] (activates)
- DcuR [cell]: level 1 if DcuS = 1; otherwise 0
   inputs: DcuS [cell] (activates)
- DcuS [cell]: level 1 if SUCCxt_b = 1; otherwise 0
   inputs: SUCCxt_b [ext] (activates)
- FadR [cell]: level 1 if GLCxt_b = 1 or not (ACxt_b = 1); otherwise 0
   inputs: GLCxt_b [ext] (activates), ACxt_b [ext] (activates)
- Fnr [cell]: level 1 if not (O2xt_b = 1); otherwise 0
   inputs: O2xt_b [ext] (activates)
- GalR [cell]: level 1 if not (LCTSxt_b = 1); otherwise 0
   inputs: LCTSxt_b [ext] (activates)
- GalS [cell]: level 1 if not (LCTSxt_b = 1); otherwise 0
   inputs: LCTSxt_b [ext] (activates)
- GlpR [cell]: level 1 if not (GLxt_b = 1); otherwise 0
   inputs: GLxt_b [ext] (activates)
- IclR [cell]: level 1 if FadR = 1; otherwise 0
   inputs: FadR [cell] (activates)
- Lacl [cell]: level 1 if not (LCTSxt_b = 1); otherwise 0
   inputs: LCTSxt_b [ext] (activates)
- Mlc [cell]: level 1 if not (GLCxt_b = 1); otherwise 0
   inputs: GLCxt_b [ext] (activates)
- PdhR [cell]: level 1 if not (SurplusPYR = 1); otherwise 0
   inputs: SurplusPYR [cell] (activates)
- RbsR [cell]: level 1 if not (RIBxt_b = 1); otherwise 0
   inputs: RIBxt_b [ext] (activates)
- RpiR [cell]: level 1 if not (RIBxt_b = 1); otherwise 0
   inputs: RIBxt_b [ext] (activates)
- aceA [cell]: level 1 if not (IclR = 1); otherwise 0
   inputs: IclR [cell] (activates)
- aceB [cell]: level 1 if not (ArcA = 1 or IclR = 1); otherwise 0
   inputs: IclR [cell] (activates), ArcA [cell] (activates)
- aceEF [cell]: level 1 if not (PdhR = 1); otherwise 0
   inputs: PdhR [cell] (activates)
- lpdA [cell]: level 1 if not (PdhR = 1); otherwise 0
   inputs: PdhR [cell] (activates)
- acnA [cell]: level 1 if GLCxt_b = 1 or LCTSxt_b = 1 or RIBxt_b = 1 or GLxt_b = 1 or LACxt_b = 1 or PYRxt_b = 1 or SUCCxt_b = 1 or ETHxt_b = 1 or ACxt_b = 1 or FORxt_b = 1; otherwise 0
   inputs: LACxt_b [ext] (activates), GLxt_b [ext] (activates), RIBxt_b [ext] (activates), GLCxt_b [ext] (activates), SUCCxt_b [ext] (activates), ETHxt_b [ext] (activates), ACxt_b [ext] (activates), LCTSxt_b [ext] (activates), FORxt_b [ext] (activates), PYRxt_b [ext] (activates)
- acnB [cell]: level 1 if GLCxt_b = 1 or LCTSxt_b = 1 or RIBxt_b = 1 or GLxt_b = 1 or LACxt_b = 1 or PYRxt_b = 1 or SUCCxt_b = 1 or ETHxt_b = 1 or ACxt_b = 1 or FORxt_b = 1; otherwise 0
   inputs: LACxt_b [ext] (activates), GLxt_b [ext] (activates), RIBxt_b [ext] (activates), GLCxt_b [ext] (activates), SUCCxt_b [ext] (activates), ETHxt_b [ext] (activates), ACxt_b [ext] (activates), LCTSxt_b [ext] (activates), FORxt_b [ext] (activates), PYRxt_b [ext] (activates)
- acs [cell]: level 1 if not (GLCxt_b = 1 or LCTSxt_b = 1 or RIBxt_b = 1 or GLxt_b = 1 or LACxt_b = 1 or PYRxt_b = 1 or SUCCxt_b = 1 or ETHxt_b = 1) and not (IclR = 1); otherwise 0
   inputs: LACxt_b [ext] (activates), IclR [cell] (activates), GLxt_b [ext] (activates), RIBxt_b [ext] (activates), GLCxt_b [ext] (activates), SUCCxt_b [ext] (activates), ETHxt_b [ext] (activates), LCTSxt_b [ext] (activates), PYRxt_b [ext] (activates)
- adhE [cell]: level 1 if not (O2xt_b = 1) or not (O2xt_b = 1 and Cra = 1); otherwise 0
   inputs: O2xt_b [ext] (activates), Cra [cell] (activates)
- cydAB [cell]: level 1 if not (Fnr = 1) or ArcA = 1; otherwise 0
   inputs: Fnr [cell] (activates), ArcA [cell] (activates)
- cyoABCD [cell]: level 1 if not (ArcA = 1 or Fnr = 1); otherwise 0
   inputs: Fnr [cell] (activates), ArcA [cell] (activates)
- fdnGHI [cell]: level 1 if Fnr = 1; otherwise 0
   inputs: Fnr [cell] (activates)
- frdABCD [cell]: level 1 if Fnr = 1 or DcuR = 1; otherwise 0
   inputs: Fnr [cell] (activates), DcuR [cell] (activates)
- fumA [cell]: level 1 if not (ArcA = 1 or Fnr = 1); otherwise 0
   inputs: Fnr [cell] (activates), ArcA [cell] (activates)
- fumB [cell]: level 1 if Fnr = 1; otherwise 0
   inputs: Fnr [cell] (activates)
- galE [cell]: level 1 if not (GLCxt_b = 1) and not (GalR = 1 or GalS = 1); otherwise 0
   inputs: GLCxt_b [ext] (activates), GalS [cell] (activates), GalR [cell] (activates)
- galK [cell]: level 1 if not (GLCxt_b = 1) and not (GalR = 1 or GalS = 1); otherwise 0
   inputs: GLCxt_b [ext] (activates), GalS [cell] (activates), GalR [cell] (activates)
- galM [cell]: level 1 if not (GLCxt_b = 1) and not (GalR = 1 or GalS = 1); otherwise 0
   inputs: GLCxt_b [ext] (activates), GalS [cell] (activates), GalR [cell] (activates)
- galT [cell]: level 1 if not (GLCxt_b = 1) and not (GalR = 1 or GalS = 1); otherwise 0
   inputs: GLCxt_b [ext] (activates), GalS [cell] (activates), GalR [cell] (activates)
- glpABC [cell]: level 1 if not (GLCxt_b = 1 or LCTSxt_b = 1 or RIBxt_b = 1) and Fnr = 1 and not (GlpR = 1); otherwise 0
   inputs: GlpR [cell] (activates), RIBxt_b [ext] (activates), GLCxt_b [ext] (activates), Fnr [cell] (activates), LCTSxt_b [ext] (activates)
- glpD [cell]: level 1 if not (GLCxt_b = 1 or LCTSxt_b = 1 or RIBxt_b = 1) and not (ArcA = 1 or GlpR = 1); otherwise 0
   inputs: ArcA [cell] (activates), RIBxt_b [ext] (activates), GLCxt_b [ext] (activates), GlpR [cell] (activates), LCTSxt_b [ext] (activates)
- glpK [cell]: level 1 if not (GLCxt_b = 1 or LCTSxt_b = 1 or RIBxt_b = 1) and not (GlpR = 1); otherwise 0
   inputs: GLCxt_b [ext] (activates), GlpR [cell] (activates), LCTSxt_b [ext] (activates), RIBxt_b [ext] (activates)
- lacZ [cell]: level 1 if not (GLCxt_b = 1) and not (Lacl = 1); otherwise 0
   inputs: GLCxt_b [ext] (activates), Lacl [cell] (activates)
- mdh [cell]: level 1 if not (ArcA = 1); otherwise 0
   inputs: ArcA [cell] (activates)
- ndh [cell]: level 1 if not (Fnr = 1); otherwise 0
   inputs: Fnr [cell] (activates)
- pflAB [cell]: level 1 if ArcA = 1 or Fnr = 1; otherwise 0
   inputs: Fnr [cell] (activates), ArcA [cell] (activates)
- pflCD [cell]: level 1 if ArcA = 1 or Fnr = 1; otherwise 0
   inputs: Fnr [cell] (activates), ArcA [cell] (activates)
- pgk [cell]: level 1 if GLCxt_b = 1 or LCTSxt_b = 1 or RIBxt_b = 1 or GLxt_b = 1 or LACxt_b = 1 or PYRxt_b = 1 or SUCCxt_b = 1 or ETHxt_b = 1 or ACxt_b = 1 or FORxt_b = 1; otherwise 0
   inputs: LACxt_b [ext] (activates), GLxt_b [ext] (activates), RIBxt_b [ext] (activates), GLCxt_b [ext] (activates), SUCCxt_b [ext] (activates), ETHxt_b [ext] (activates), ACxt_b [ext] (activates), LCTSxt_b [ext] (activates), FORxt_b [ext] (activates), PYRxt_b [ext] (activates)
- ppsA [cell]: level 1 if Cra = 1; otherwise 0
   inputs: Cra [cell] (activates)
- pykF [cell]: level 1 if not (Cra = 1); otherwise 0
   inputs: Cra [cell] (activates)
- rbsK [cell]: level 1 if not (GLCxt_b = 1 or LCTSxt_b = 1) and not (RbsR = 1); otherwise 0
   inputs: GLCxt_b [ext] (activates), LCTSxt_b [ext] (activates), RbsR [cell] (activates)
- rpiB [cell]: level 1 if not (RpiR = 1); otherwise 0
   inputs: RpiR [cell] (activates)
- sdhABCD [cell]: level 1 if not (ArcA = 1 or Fnr = 1); otherwise 0
   inputs: Fnr [cell] (activates), ArcA [cell] (activates)
- sucAB [cell]: level 1 if not (PdhR = 1); otherwise 0
   inputs: PdhR [cell] (activates)
- focA [cell]: level 1 if ArcA = 1 or Fnr = 1; otherwise 0
   inputs: Fnr [cell] (activates), ArcA [cell] (activates)
- ptsGHI [cell]: level 1 if (GLCxt_b = 1 or LCTSxt_b = 1 or RIBxt_b = 1 or GLxt_b = 1 or LACxt_b = 1 or PYRxt_b = 1 or SUCCxt_b = 1 or ETHxt_b = 1 or ACxt_b = 1 or FORxt_b = 1) and not (Mlc = 1) or (GLCxt_b = 1 or LCTSxt_b = 1 or RIBxt_b = 1 or GLxt_b = 1 or LACxt_b = 1 or PYRxt_b = 1 or SUCCxt_b = 1 or ETHxt_b = 1 or ACxt_b = 1 or FORxt_b = 1) and not (Cra = 1); otherwise 0
   inputs: LACxt_b [ext] (activates), Cra [cell] (activates), Mlc [cell] (activates), GLxt_b [ext] (activates), RIBxt_b [ext] (activates), GLCxt_b [ext] (activates), SUCCxt_b [ext] (activates), ETHxt_b [ext] (activates), ACxt_b [ext] (activates), LCTSxt_b [ext] (activates), FORxt_b [ext] (activates), PYRxt_b [ext] (activates)
- galP [cell]: level 1 if GLCxt_b = 1 or LCTSxt_b = 1 or RIBxt_b = 1 or GLxt_b = 1 or LACxt_b = 1 or PYRxt_b = 1 or SUCCxt_b = 1 or ETHxt_b = 1 or ACxt_b = 1 or FORxt_b = 1; otherwise 0
   inputs: LACxt_b [ext] (activates), GLxt_b [ext] (activates), RIBxt_b [ext] (activates), GLCxt_b [ext] (activates), SUCCxt_b [ext] (activates), ETHxt_b [ext] (activates), ACxt_b [ext] (activates), LCTSxt_b [ext] (activates), FORxt_b [ext] (activates), PYRxt_b [ext] (activates)
- glpF [cell]: level 1 if not (GLCxt_b = 1 or LCTSxt_b = 1 or RIBxt_b = 1) and not (GlpR = 1); otherwise 0
   inputs: GLCxt_b [ext] (activates), GlpR [cell] (activates), LCTSxt_b [ext] (activates), RIBxt_b [ext] (activates)
- rbsABCD [cell]: level 1 if not (GLCxt_b = 1 or LCTSxt_b = 1) and not (RbsR = 1); otherwise 0
   inputs: GLCxt_b [ext] (activates), LCTSxt_b [ext] (activates), RbsR [cell] (activates)
- dctA [cell]: level 1 if not (GLCxt_b = 1 or LCTSxt_b = 1 or RIBxt_b = 1 or GLxt_b = 1 or LACxt_b = 1 or PYRxt_b = 1) and not (ArcA = 1) and not (DcuR = 1); otherwise 0
   inputs: LACxt_b [ext] (activates), ArcA [cell] (activates), GLxt_b [ext] (activates), DcuR [cell] (activates), RIBxt_b [ext] (activates), GLCxt_b [ext] (activates), LCTSxt_b [ext] (activates), PYRxt_b [ext] (activates)
- dcuB [cell]: level 1 if not (GLCxt_b = 1 or LCTSxt_b = 1 or RIBxt_b = 1 or GLxt_b = 1 or LACxt_b = 1 or PYRxt_b = 1) and Fnr = 1 and DcuR = 1; otherwise 0
   inputs: LACxt_b [ext] (activates), GLxt_b [ext] (activates), DcuR [cell] (activates), RIBxt_b [ext] (activates), GLCxt_b [ext] (activates), Fnr [cell] (activates), LCTSxt_b [ext] (activates), PYRxt_b [ext] (activates)
- dcuC [cell]: level 1 if Fnr = 1 or ArcA = 1; otherwise 0
   inputs: Fnr [cell] (activates), ArcA [cell] (activates)
- LACUP [ext]: level 1 if not (GLCxt_b = 1 or LCTSxt_b = 1 or RIBxt_b = 1 or GLxt_b = 1); otherwise 0
   inputs: GLCxt_b [ext] (activates), GLxt_b [ext] (activates), LCTSxt_b [ext] (activates), RIBxt_b [ext] (activates)
- SurplusFDP [cell]: level 1 if not ((FBP = 0 or FBP = 2) and TKTA2R = 1 and TKTB2R = 1 and TALAR = 1 and TALBR = 1 and PGIR = 1); otherwise 0
   inputs: TALBR [ext] (activates), FBP [ext] (activates), TKTA2R [ext] (activates), PGIR [ext] (activates), TALAR [ext] (activates), TKTB2R [ext] (activates)
- SurplusF6P [cell]: level 1 if not (FBP = 1 and TKTA2R = 1 and TKTB2R = 1 and TALAR = 1 and TALBR = 1 and PGIR = 1); otherwise 0
   inputs: TALBR [ext] (activates), FBP [ext] (activates), TKTA2R [ext] (activates), PGIR [ext] (activates), TALAR [ext] (activates), TKTB2R [ext] (activates)
- SurplusPYR [cell]: level 1 if not ((MAEB = 0 or MAEB = 2 or SFCA = 0 or SFCA = 2) and GLCPTS = 1 and PYKF = 1 and PYKA = 1 and DLD1R = 1 and DLD2 = 1 and DCTAR = 1 and DCUAR = 1 and DCUBR = 1); otherwise 0
   inputs: DLD2 [ext] (activates), DCUBR [ext] (activates), PYKA [ext] (activates), MAEB [ext] (activates), DLD1R [ext] (activates), GLCPTS [ext] (activates), SFCA [ext] (activates), PYKF [ext] (activates), DCTAR [ext] (activates), DCUAR [ext] (activates)